Schematic diagram illustrating the steps and enzymes involved in the base excision repair (BER) pathway
Focus on DNA Glycosylases—A Set of Tightly Regulated Enzymes with a High Potential as Anticancer Drug Targets. Fabienne Hans, et al. Int J Mol Sci. 2020 Dec;21(23):9226. PMC7730500, F1

Schematic diagram illustrating the steps and enzymes involved in the base excision repair (BER) pathway. Representative structures of the different superfamilies (SF) of DNA glycosylases (SF1, α/β fold family, red; SF2, helix-hairpin-helix (HhH) family, purple; SF3, 3-methyl-purine glycosylase (MPG) family, green; SF4, helix-two-turn-helix (H2TH) family, blue) responsible for recognition and removal of damaged bases are shown. After cleavage of the damaged strand by an apurinic/apyrimidinic (AP) endonuclease, APE1, or by the AP lyase activity of bifunctional DNA glycosylases, downstream BER enzymes together with several cofactors (listed in brown) prepare the damaged site for de novo synthesis using one of two sub-pathways: short-patch or long-patch repair. DNA glycosylases are tightly regulated at the gene, mRNA, and protein levels by a set of regulatory systems (listed in orange). UNG1/2: uracil-N glycosylase 1 or 2; SMUG1: single-strand-specific monofunctional uracil DNA glycosylase 1; TDG: thymine DNA glycosylase; MBD4: methyl-CpG-binding protein 4; MUTYH: MutY homolog DNA glycosylase; OGG1: 8-oxo-G DNA glycosylase 1; NTH1: endonuclease III-like 1; NEIL1-3: endonuclease VIII-like 1-3.

Text mining of the figure suggests these Homo sapiens genes: SF1, MPG, TDG, SMUG1, OGG1, MBD4, MUTYH, NEIL1, NEIL2, NEIL3, XRCC1, PNKP, BLM, PCNA, FEN1, PARP2, PARP1, PARG, TDP1, WRN, LIG1
